Text mining of the figure suggests these Homo sapiens genes: CS

Caption: Proposed biosynthetic pathway for oryzine A 3 and B 4.
Paper: Oryzines A & B, Maleidride Congeners from Aspergillus oryzae and Their Putative Biosynthesis. Zahida Wasil, et al. J Fungi (Basel). 2018 Sep;4(3):96. PMC6162547, Figure 4
Pathway figure: Proposed biosynthetic pathway for oryzine A 3 and B 4
